# Pantothenate and CoA biosynthesis
KEGG reference pathway map00770
Class: Metabolism > Metabolism of cofactors and vitamins

## Coenzyme A biosynthesis, archaea, 2-oxoisovalerate => 4-phosphopantoate => CoA (module M00914)
1. 3-Methyl-2-oxobutanoic acid => 2-Dehydropantoate. Reaction R01226: 5,10-Methylenetetrahydrofolate + 3-Methyl-2-oxobutanoic acid + H2O <=> Tetrahydrofolate + 2-Dehydropantoate [EC 2.1.2.11]. Catalysed by 3-methyl-2-oxobutanoate hydroxymethyltransferase (panB, K00606). Genes: budding yeast ECM31; Arabidopsis KPHMT1, PANB2; E. coli panB.
2. 2-Dehydropantoate <=> (R)-Pantoate. Reaction R02472: (R)-Pantoate + NADP+ <=> 2-Dehydropantoate + NADPH + H+ [EC 1.1.1.169]. Catalysed by 2-dehydropantoate 2-reductase (panE, apbA, K00077); 2-dehydropantoate 2-reductase (panG, K24263). Genes: budding yeast PAN5; E. coli panE.
3. (R)-Pantoate => (R)-4-Phosphopantoate. Reaction R09378: ATP + (R)-Pantoate <=> ADP + (R)-4-Phosphopantoate [EC 2.7.1.169]. Catalysed by pantoate kinase (pok, K06982).
4. (R)-4-Phosphopantoate => D-4'-Phosphopantothenate. Reaction R09379: ATP + (R)-4-Phosphopantoate + beta-Alanine <=> AMP + Diphosphate + D-4'-Phosphopantothenate [EC 6.3.2.36]. Catalysed by 4-phosphopantoate---beta-alanine ligase (pps, K09722).
5. D-4'-Phosphopantothenate => (R)-4'-Phosphopantothenoyl-L-cysteine. Reaction R04231: CTP + D-4'-Phosphopantothenate + L-Cysteine <=> CMP + Diphosphate + (R)-4'-Phosphopantothenoyl-L-cysteine [EC 6.3.2.5]. Catalysed by phosphopantothenoylcysteine decarboxylase / phosphopantothenate---cysteine ligase (coaBC, dfp, K13038); phosphopantothenate---cysteine ligase (CTP) (coaB, K21977). Genes: E. coli dfp.
6. (R)-4'-Phosphopantothenoyl-L-cysteine => Pantetheine 4'-phosphate. Reaction R03269: (R)-4'-Phosphopantothenoyl-L-cysteine <=> Pantetheine 4'-phosphate + CO2 [EC 4.1.1.36]. Catalysed by phosphopantothenoylcysteine decarboxylase (PPCDC, coaC, K01598); phosphopantothenoylcysteine decarboxylase / phosphopantothenate---cysteine ligase (coaBC, dfp, K13038). Genes: human PPCDC; budding yeast CAB3; Arabidopsis ATHAL3B, HAL3A; E. coli dfp.
7. Pantetheine 4'-phosphate <=> Dephospho-CoA. Reaction R03035: ATP + Pantetheine 4'-phosphate <=> Diphosphate + Dephospho-CoA [EC 2.7.7.3]. Catalysed by pantetheine-phosphate adenylyltransferase (coaD, kdtB, K00954); pantetheine-phosphate adenylyltransferase (K02201); phosphopantetheine adenylyltransferase / dephospho-CoA kinase (COASY, K02318). Genes: human COASY; budding yeast CAB4; Arabidopsis COAD; E. coli coaD.
8. Dephospho-CoA => CoA. Reaction R12608: GTP + Dephospho-CoA <=> GDP + CoA [EC 2.7.1.237, 2.7.1.-]. Catalysed by GTP-dependent dephospho-CoA kinase (dpck, K09735).

## Pantothenate biosynthesis, valine/L-aspartate => pantothenate (module M00119)
1. L-Valine <=> 3-Methyl-2-oxobutanoic acid. Reaction R01214: L-Valine + 2-Oxoglutarate <=> 3-Methyl-2-oxobutanoic acid + L-Glutamate [EC 2.6.1.42, 2.6.1.6]. Catalysed by branched-chain amino acid aminotransferase (ilvE, K00826). Genes: human BCAT1, BCAT2; budding yeast BAT1, BAT2; Arabidopsis BCAT-1, BCAT-2, BCAT7, AT1G50110, BCAT3, ATBCAT-5; E. coli ilvE.
2. 3-Methyl-2-oxobutanoic acid => 2-Dehydropantoate. Reaction R01226 (panB), as in step 1 of module M00914.
3. 2-Dehydropantoate <=> (R)-Pantoate. Reaction R02472 (panE, panG), as in step 2 of module M00914.
4. New starting compound: L-Aspartate => beta-Alanine. Reaction R00489: L-Aspartate <=> beta-Alanine + CO2 [EC 4.1.1.11, 4.1.1.15]. Catalysed by aspartate 1-decarboxylase (panD, K01579); tyrosine decarboxylase / aspartate 1-decarboxylase (mfnA, adc, K18933); sulfinoalanine decarboxylase / aspartate 1-decarboxylase (GADL1, CSAD, K18966); aspartate 1-decarboxylase (panP, K24264). Genes: human GADL1, CSAD; E. coli panD.
5. (R)-Pantoate + beta-Alanine => Pantothenate. Reaction R02473: ATP + (R)-Pantoate + beta-Alanine <=> AMP + Diphosphate + Pantothenate [EC 6.3.2.1]. Catalysed by pantoate--beta-alanine ligase (panC, K01918); pantoate ligase / CMP/dCMP kinase (panC-cmk, K13799). Genes: budding yeast PAN6; Arabidopsis PANC; E. coli panC.

## Coenzyme A biosynthesis, pantothenate => CoA (module M00120)
1. Pantothenate => D-4'-Phosphopantothenate. Reaction R03018: ATP + Pantothenate <=> ADP + D-4'-Phosphopantothenate [EC 2.7.1.33]. Catalysed by type I pantothenate kinase (coaA, K00867); biotin---[acetyl-CoA-carboxylase] ligase / type III pantothenate kinase (birA-coaX, K01947); type III pantothenate kinase (coaX, K03525); type II pantothenate kinase (PANK1_2_3, CAB1, K09680). Genes: human PANK1, PANK4, PANK3, PANK2; budding yeast CAB1; Arabidopsis PANK1; E. coli coaA.
2. D-4'-Phosphopantothenate => (R)-4'-Phosphopantothenoyl-L-cysteine. Reaction R04230: ATP + D-4'-Phosphopantothenate + L-Cysteine <=> AMP + Diphosphate + (R)-4'-Phosphopantothenoyl-L-cysteine [EC 6.3.2.51]. Catalysed by phosphopantothenate---cysteine ligase (ATP) (PPCS, COAB, K01922). Genes: human PPCS; budding yeast CAB2; Arabidopsis COAB, AT5G02080. Alternatively: Reaction R04231 (coaBC, coaB), as in step 5 of module M00914.
3. (R)-4'-Phosphopantothenoyl-L-cysteine => Pantetheine 4'-phosphate. Reaction R03269 (PPCDC, coaBC), as in step 6 of module M00914.
4. Pantetheine 4'-phosphate <=> Dephospho-CoA. Reaction R03035 (coaD, pantetheine-phosphate adenylyltransferase, COASY), as in step 7 of module M00914.
5. Dephospho-CoA => CoA. Reaction R00130: ATP + Dephospho-CoA <=> ADP + CoA [EC 2.7.1.24]. Catalysed by dephospho-CoA kinase (coaE, K00859); phosphopantetheine adenylyltransferase / dephospho-CoA kinase (COASY, K02318). Genes: human COASY; budding yeast CAB5; Arabidopsis ATCOAE; E. coli coaE.

## Pantothenate biosynthesis, 2-oxoisovalerate/spermine => pantothenate (module M00913)
1. 3-Methyl-2-oxobutanoic acid => 2-Dehydropantoate. Reaction R01226 (panB), as in step 1 of module M00914.
2. 2-Dehydropantoate <=> (R)-Pantoate. Reaction R02472 (panE, panG), as in step 2 of module M00914.
3. New starting compound: Spermine => 3-Aminopropanal. Reaction R09076: Spermine + Oxygen + H2O <=> Spermidine + 3-Aminopropanal + Hydrogen peroxide [EC 1.5.3.16, 1.5.3.17]. Catalysed by polyamine oxidase (FMS1, K13367); polyamine oxidase (PAO4, PAO3, K17839). Genes: budding yeast FMS1; Arabidopsis PAO4, PAO2, PAO3.
4. 3-Aminopropanal => beta-Alanine. Reaction R00904: 3-Aminopropanal + NAD+ + H2O <=> beta-Alanine + NADH + H+ [EC 1.2.1.19, 1.2.1.3, 1.2.1.5]. Catalysed by aldehyde dehydrogenase (NAD+) (ALDH, K00128). Genes: human ALDH2, ALDH1B1, ALDH3A2; budding yeast ALD5, HFD1, ALD3, ALD2, ALD4, ALD6; Arabidopsis ALDH2B7, ALDH3H1, ALDH2B4, ALDH22A1, ALDH3I1, ALDH3F1.
5. (R)-Pantoate + beta-Alanine => Pantothenate. Reaction R02473 (panC, panC-cmk), as in step 5 of module M00119.

## Further reactions
- (R)-Pantoate <=> (R)-4-Dehydropantoate. Reaction R02471: (R)-Pantoate + NAD+ <=> (R)-4-Dehydropantoate + NADH + H+ [EC 1.1.1.106]. Enzyme: pantoate 4-dehydrogenase.
- (R)-4-Dehydropantoate <=> (R)-3,3-Dimethylmalate. Reaction R03198: (R)-4-Dehydropantoate + NAD+ + H2O <=> (R)-3,3-Dimethylmalate + NADH + H+ [EC 1.2.1.33]. Enzyme: (R)-dehydropantoate dehydrogenase.
- (R)-3,3-Dimethylmalate <=> 3-Methyl-2-oxobutanoic acid. Reaction R01211: (R)-3,3-Dimethylmalate + NAD+ <=> 3-Methyl-2-oxobutanoic acid + CO2 + NADH + H+ [EC 1.1.1.84]. Enzyme: dimethylmalate dehydrogenase.
- Pantetheine 4'-phosphate <=> Dephospho-CoA. Reaction R03036: Dephospho-CoA + H2O <=> Pantetheine 4'-phosphate + AMP [EC 3.6.1.9]. Catalysed by ectonucleotide pyrophosphatase/phosphodiesterase family member 1/3 (ENPP1_3, CD203, K01513); nucleoside triphosphate diphosphatase (mazG, K04765). Genes: human ENPP1, ENPP3; Arabidopsis AT4G29680; E. coli mazG.
- CoA + Apo-[acyl-carrier protein] => Acyl-carrier protein + Adenosine 3',5'-bisphosphate. Reaction R01625: CoA + Apo-[acyl-carrier protein] <=> Adenosine 3',5'-bisphosphate + Acyl-carrier protein [EC 2.7.8.7, 2.7.8.-]. Catalysed by holo-[acyl-carrier protein] synthase (acpS, K00997); enterobactin synthetase component D / holo-[acyl-carrier protein] synthase (entD, pptT, K02362); 4'-phosphopantetheinyl transferase (LYS5, acpT, K06133). Genes: human AASDHPPT; budding yeast PPT2, LYS5; Arabidopsis AT2G02765, AT3G11470; E. coli acpS, entD, acpT.
- Acyl-carrier protein => Pantetheine 4'-phosphate + Apo-[acyl-carrier protein]. Reaction R01623: Acyl-carrier protein + H2O <=> Pantetheine 4'-phosphate + Apo-[acyl-carrier protein] [EC 3.1.4.14]. Catalysed by acyl carrier protein phosphodiesterase (acpH, K08682); [acyl-carrier-protein] phosphodiesterase (pptH, K28885). Genes: E. coli acpH.
- Pantothenate => (R)-Pantoate. Reaction R02474: Pantothenate + H2O <=> (R)-Pantoate + beta-Alanine [EC 3.5.1.22]. Enzyme: pantothenase.
- Links Pantothenate and Pantothenol. Reaction R03927: Pantothenate + 2 Reduced acceptor <=> Pantothenol + 2 Acceptor + H2O.
- Pyruvate => (S)-2-Acetolactate. Reaction R00226: (S)-2-Acetolactate + CO2 <=> 2 Pyruvate [EC 2.2.1.6]. Catalysed by acetolactate synthase I/II/III large subunit (ilvB, ilvG, K01652); acetolactate synthase I/III small subunit (ilvH, ilvN, K01653); acetolactate synthase II small subunit (ilvM, K11258). Genes: budding yeast ILV2, ILV6; Arabidopsis CSR1, AT2G31810, VAT1; E. coli ilvI, ilvB, ilvH, ilvN, ilvM.
- (S)-2-Acetolactate => (R)-2,3-Dihydroxy-3-methylbutanoate. Reaction R04439: (R)-2,3-Dihydroxy-3-methylbutanoate + NADP+ <=> (S)-2-Acetolactate + NADPH + H+ [EC 1.1.1.383, 1.1.1.86]. Catalysed by ketol-acid reductoisomerase (ilvC, K00053). Genes: budding yeast ILV5; Arabidopsis AT3G58610; E. coli ilvC.
- (R)-2,3-Dihydroxy-3-methylbutanoate => 3-Methyl-2-oxobutanoic acid. Reaction R04441: (R)-2,3-Dihydroxy-3-methylbutanoate <=> 3-Methyl-2-oxobutanoic acid + H2O [EC 4.2.1.9]. Catalysed by dihydroxy-acid dehydratase (ilvD, K01687). Genes: budding yeast ILV3; Arabidopsis AT3G23940; E. coli ilvD.
- 5,6-Dihydrouracil <=> Uracil. Reaction R00977: 5,6-Dihydrouracil + NAD+ <=> Uracil + NADH + H+ [EC 1.3.1.1]. Catalysed by dihydropyrimidine dehydrogenase (NAD+) subunit PreT (preT, K17722); dihydropyrimidine dehydrogenase (NAD+) subunit PreA (preA, K17723). Genes: E. coli preT, preA.
- 5,6-Dihydrouracil <=> Uracil. Reaction R00978: 5,6-Dihydrouracil + NADP+ <=> Uracil + NADPH + H+ [EC 1.3.1.2]. Catalysed by dihydropyrimidine dehydrogenase (NADP+) (DPYD, K00207). Genes: human DPYD; Arabidopsis PYD1.
- 5,6-Dihydrouracil => 3-Ureidopropionate. Reaction R02269: 5,6-Dihydrouracil + H2O <=> 3-Ureidopropionate [EC 3.5.2.2]. Catalysed by dihydropyrimidinase (DPYS, dht, K01464). Genes: human DPYS; Arabidopsis PYD2; E. coli hyuA.
- 3-Ureidopropionate => beta-Alanine. Reaction R00905: 3-Ureidopropionate + H2O <=> beta-Alanine + CO2 + Ammonia [EC 3.5.1.6]. Catalysed by beta-ureidopropionase (UPB1, pydC, K01431); beta-ureidopropionase / N-carbamoyl-L-amino-acid hydrolase (pydC, K06016). Genes: human UPB1; Arabidopsis BETA-UP.
- N-((R)-Pantothenoyl)-L-cysteine => Pantetheine. Reaction R02972: N-((R)-Pantothenoyl)-L-cysteine <=> Pantetheine + CO2 [EC 4.1.1.30]. Enzyme: pantothenoylcysteine decarboxylase.
- Pantetheine => Pantetheine 4'-phosphate. Reaction R02971: ATP + Pantetheine <=> ADP + Pantetheine 4'-phosphate [EC 2.7.1.33, 2.7.1.34]. Catalysed by type I pantothenate kinase (coaA, K00867); biotin---[acetyl-CoA-carboxylase] ligase / type III pantothenate kinase (birA-coaX, K01947); type III pantothenate kinase (coaX, K03525); type II pantothenate kinase (PANK1_2_3, CAB1, K09680). Genes: human PANK1, PANK4, PANK3, PANK2; budding yeast CAB1; Arabidopsis PANK1; E. coli coaA.
- Pantetheine => Pantothenate. Reaction R02973: Pantetheine + H2O <=> Pantothenate + Cysteamine [EC 3.5.1.92]. Catalysed by pantetheine hydrolase (VNN, K08069). Genes: human VNN2, VNN1.
- N-((R)-Pantothenoyl)-L-cysteine => (R)-4'-Phosphopantothenoyl-L-cysteine. Reaction R04391: ATP + N-((R)-Pantothenoyl)-L-cysteine <=> ADP + (R)-4'-Phosphopantothenoyl-L-cysteine [EC 2.7.1.33]. Catalysed by type I pantothenate kinase (coaA, K00867); biotin---[acetyl-CoA-carboxylase] ligase / type III pantothenate kinase (birA-coaX, K01947); type III pantothenate kinase (coaX, K03525); type II pantothenate kinase (PANK1_2_3, CAB1, K09680). Genes: human PANK1, PANK4, PANK3, PANK2; budding yeast CAB1; Arabidopsis PANK1; E. coli coaA.

## Other compounds on the map
- L-Cysteine (C00097)

## Modules
- Valine/isoleucine biosynthesis, pyruvate => valine / 2-oxobutanoate => isoleucine (M00019)
- Pyrimidine degradation, uracil => beta-alanine, thymine => 3-aminoisobutanoate (M00046)
- Pantothenate biosynthesis, valine/L-aspartate => pantothenate (M00119)
- Coenzyme A biosynthesis, pantothenate => CoA (M00120)
- Pantothenate biosynthesis, 2-oxoisovalerate/spermine => pantothenate (M00913)
- Coenzyme A biosynthesis, archaea, 2-oxoisovalerate => 4-phosphopantoate => CoA (M00914)

## Related pathways
- Glycolysis / Gluconeogenesis (map00010)
- Pyrimidine metabolism (map00240)
- Alanine, aspartate and glutamate metabolism (map00250)
- Cysteine and methionine metabolism (map00270)
- Arginine and proline metabolism (map00330)
- beta-Alanine metabolism (map00410)
- Propanoate metabolism (map00640)

## Cross-references
- GO: 0015940 0015937
